Reaction: hexanedioyl-CoA (MNXM1104115) + FAD (MNXM1364149) = FADH2 (MNXM1105762) + (Z)-2,3-didehydroadipyl-CoA (MNXM1108440) + 2 H(+) (MNXM1)
Mass and charge balanced.
Compounds:
- hexanedioyl-CoA (MNXM1104115; chebi:76327), C27H39N7O19P3S, charge -5, SMILES CC(C)(COP(=O)([O-])OP(=O)([O-])OC[C@H]1O[C@@H](N2C=NC3=C2N=CN=C3N)[C@H](O)[C@@H]1OP(=O)([O-])[O-])[C@@H](O)C(=O)NCCC(=O)NCCSC(=O)CCCCC(=O)[O-]
- FAD (MNXM1364149; chebi:57692), C27H33N9O15P2, charge 0, SMILES CC1=CC2=C(C=C1C)N(C[C@H](O)[C@H](O)[C@H](O)COP(=O)(O)OP(=O)(O)OC[C@H]1O[C@@H](N3C=NC4=C3N=CN=C4N)[C@H](O)[C@@H]1O)C1=NC(=O)NC(=O)C1=N2
- FADH2 (MNXM1105762; chebi:58307), C27H33N9O15P2, charge -2, SMILES CC1=CC2=C(C=C1C)N(C[C@H](O)[C@H](O)[C@H](O)COP(=O)([O-])OP(=O)([O-])OC[C@H]1O[C@@H](N3C=NC4=C3N=CN=C4N)[C@H](O)[C@@H]1O)C1=C(N2)C(=O)NC(=O)N1
- (Z)-2,3-didehydroadipyl-CoA (MNXM1108440; chebi:67261), C27H37N7O19P3S, charge -5, SMILES CC(C)(COP(=O)([O-])OP(=O)([O-])OC[C@H]1O[C@@H](N2C=NC3=C2N=CN=C3N)[C@H](O)[C@@H]1OP(=O)([O-])[O-])[C@@H](O)C(=O)NCCC(=O)NCCSC(=O)/C=C\CCC(=O)[O-]
- H(+) (MNXM1; mnx:PROTON), H, charge 1, SMILES [H+]

The same reaction in each source database:
- ModelSEED: FAD + Adipyl-CoA = FADH2 + 5-Carboxy-2-pentenoyl-CoA

Names: R06943; dicarboxylate acyl-coa dehydrogenase (c6:0)
EC numbers: 1.3.99.-
Source identifiers: ModelSEED rxn04752
MetaNetX MNXR152453
